Geraniol degradation in Zea mays
Subsystem of Published model iRS1563, a genome-scale metabolic model of Zea mays. It holds 10 reactions and 13 genes.
The model file names no subsystems; reactions are grouped by the subsystem or pathway that their identifiers have in BiGG, VMH, KEGG or MetaCyc, so a group may be only a fragment of its pathway.

1. 3-(4-Methylpent-3-en-1-yl)-pent-2-enedioyl-CoA hydro-lyase (R03493_c)
   3-Hydroxy-3-(4-methylpent-3-en-1-yl)glutaryl-CoA ⇌ H2O + 3-(4-Methylpent-3-en-1-yl)pent-2-enedioyl-CoA  (cytoplasm)
   Genes: LOC100283506 or LOC100194073

2. geranoyl-CoA:carbon-dioxide ligase (ADP-forming) (R03494_c)
   ATP + HCO3- + Geranoyl-CoA ⇌ ADP + Orthophosphate + 2 H+ + 3-(4-Methylpent-3-en-1-yl)pent-2-enedioyl-CoA  (cytoplasm)
   Genes: LOC100279999 and LOC100279205

3. geraniol:NADP+ oxidoreductase (R03581_c)
   NADP+ + Geraniol ⇌ NADPH + H+ + Geranial  (cytoplasm)
   Genes: LOC100282241

4. rxn07875 (R08086_c)
   H2O + NAD+ + Geranial ⇌ NADH + 2 H+ + Geranic acid  (cytoplasm)
   Genes: LOC100136880

5. 3-hydroxy-3-(4-methylpent-3-en-1-yl)glutaryl-CoA acetate-lyase (7-methyl-3-oxooct-6-enoyl-CoA-forming) (R08090_c)
   3-Hydroxy-3-(4-methylpent-3-en-1-yl)glutaryl-CoA ⇌ Acetate + 7-Methyl-3-oxo-6-octenoyl-CoA  (cytoplasm)
   Genes: AC182418.6_FG010

6. 7-methyl-3-oxo-6-octenoyl-CoA:acetyl-CoA C-acyltransferase (R08091_c)
   CoA + 7-Methyl-3-oxo-6-octenoyl-CoA → Acetyl-CoA + 5-Methylhex-4-enoyl-CoA  (cytoplasm)
   Genes: (LOC100282568 or LOC100275070 or LOC100282568 or (LOC100282568 or LOC542148)) or LOC100281175

7. rxn07881 (R08092_c)
   FAD + 5-Methylhex-4-enoyl-CoA ⇌ FADH2 + (2E)-5-Methylhexa-2,4-dienoyl-CoA  (cytoplasm)
   Genes: LOC100273566

8. 3-hydroxy-5-methylhex-4-enoyl-CoA hydro-lyase (R08093_c)
   H2O + (2E)-5-Methylhexa-2,4-dienoyl-CoA → 3-Hydroxy-5-methylhex-4-enoyl-CoA  (cytoplasm)
   Genes: LOC100193636

9. 3-hydroxy-5-methylhex-4-enoyl-CoA:NAD+ oxidoreductase (R08094_c)
   NAD+ + 3-Hydroxy-5-methylhex-4-enoyl-CoA ⇌ NADH + H+ + 5-Methyl-3-oxo-4-hexenoyl-CoA  (cytoplasm)

10. 3-methylcrotonyl-CoA:acetyl-CoA C-acyltransferase (R08095_c)
   CoA + 5-Methyl-3-oxo-4-hexenoyl-CoA → Acetyl-CoA + 3-Methylcrotonyl-CoA  (cytoplasm)
   Genes: LOC100193636

Genes: LOC100283506, LOC100194073, LOC100279999, LOC100279205, LOC100282241, LOC100136880, AC182418.6_FG010, LOC100282568, LOC100275070, LOC542148, LOC100281175, LOC100273566, LOC100193636